sinapoylglucose--choline O-sinapoyltransferase
Rhea reaction RHEA:12024

Enzyme classification: EC 2.3.1.91, sinapoylglucose--choline O-sinapoyltransferase
Equation: 1-O-(trans-sinapoyl)-beta-D-glucose + choline = O-sinapoylcholine + D-glucose
Left side:
- 1-O-(trans-sinapoyl)-beta-D-glucose [1-O-sinapoyl-β-D-glucose]: CHEBI:16546; formula C17H22O10, charge 0; SMILES COc1cc(/C=C/C(=O)O[C@@H]2O[C@H](CO)[C@@H](O)[C@H](O)[C@H]2O)cc(OC)c1O
- choline: CHEBI:15354; formula C5H14NO, charge 1; SMILES C[N+](C)(C)CCO
Right side:
- O-sinapoylcholine [sinapine]: CHEBI:16353; formula C16H24NO5, charge 1; SMILES COc1cc(/C=C/C(=O)OCC[N+](C)(C)C)cc(OC)c1O
- D-glucose [D-glucopyranose]: CHEBI:4167; formula C6H12O6, charge 0; SMILES OC[C@H]1OC(O)[C@H](O)[C@@H](O)[C@@H]1O
Reaction SMILES (left to right): COC1=CC(/C=C/C(=O)O[C@@H]2O[C@H](CO)[C@@H](O)[C@H](O)[C@H]2O)=CC(OC)=C1O.C[N+](C)(C)CCO>>COC1=CC(/C=C/C(=O)OCC[N+](C)(C)C)=CC(OC)=C1O.OC[C@H]1OC(O)[C@H](O)[C@@H](O)[C@@H]1O
Status: approved, chemically balanced.
Gene Ontology function: GO:0047202 sinapoylglucose-choline O-sinapoyltransferase activity
Cross-references: MetaCyc 2.3.1.91-RXN; KEGG R03075

Enzymes curated in Swiss-Prot (1 proteins, 1 organisms):
- Arabidopsis thaliana (Mouse-ear cress): SCPL19, Serine carboxypeptidase-like 19 (Q8VZU3; physiological direction left-to-right; experimental; PMID:12657648)

Literature: PMID:20428885, PMID:12657648
